GA12 biosynthesis

Organism: Arabidopsis thaliana
Source: AraCyc 15.0

Identifier: PWY-5034
Synonyms: gibberellin A12 biosynthesis
Pathway class: Gibberellin and Gibberellin Precursor Biosynthesis
Linked pathways: gibberellin A12 -> gibberellin biosynthesis I (non C-3, non C-13 hydroxylation) -> gibberellin biosynthesis II (early C-3 hydroxylation) -> gibberellin biosynthesis III (early C-13 hydroxylation); ent-kaurene -> ent-kaurene biosynthesis I
Evidence: experimental
References: PMID 12805613

Summary:
General information: The conversion of ent-kaurene into GA12 is the second step in the gibberellin biosynthesis pathway. In higher plants, this process occurs in the endoplasmic reticulum. This conversion requires six oxidation steps performed by two multifunctional enzymes: ent-kaurene oxidase, a membrane-associated cytochrome P450 monooxygenase and ent-kaurenoic acid oxidase another P450. The former catalyzes the sequential oxidation of the C-19 methyl group of ent-kaurene via the alcohol and the aldehyde to the carboxylic acid ent-kaurenoic acid; the latter catalyzes the triple oxidation of ent-kaurenoic acid first on C-7, then on C-6 (this step involves the contraction of ring B from six C atoms to five, thereby transforming the ent-kaurane carbon skeleton to the ent-gibberellane structure) and C-7 again to form GA12. GA12 is a branch point gibberellin in higher plants, further undergoing various oxidations and cyclizations to form the whole spectrum of gibberellins.

Steps:
1. H+ + ent-kaurene + oxygen + NADPH => H2O + NADP+ + ent-kaurenol (EC 1.14.13.78; 1.14.13.78-RXN)
   enzyme: ent-kaurene oxidase, encoded by GA3 (AT5G25900.1); evidence: experimental, PMID 9952446, 9671797
2. ent-kaurenol + NADPH + H+ + oxygen => ent-kaurenal + NADP+ + 2 H2O (EC 1.14.13.78; RXN-5242)
   enzyme: ent-kaurene oxidase, encoded by GA3 (AT5G25900.1); evidence: experimental, PMID 9952446, 9671797
3. ent-kaurenal + NADPH + oxygen => ent-kaur-16-en-19-oate + NADP+ + H2O (EC 1.14.13.78; RXN-7580)
   enzyme: ent-kaurene oxidase, encoded by GA3 (AT5G25900.1); evidence: experimental, PMID 9952446, 9671797
4. H+ + ent-kaur-16-en-19-oate + oxygen + NADPH => ent-7α-hydroxykaur-16-en-19-oate + H2O + NADP+ (EC 1.14.13.79; 1.14.13.79-RXN)
   enzyme: ent-kaurenoate oxidase, encoded by KAO2 (AT2G32440.1), KAO1 (AT1G05160.1); evidence: experimental, PMID 11172076
5. ent-7α-hydroxykaur-16-en-19-oate + NADPH + H+ + oxygen => gibberellin A12-aldehyde + NADP+ + 2 H2O (EC 1.14.13.79; RXN1F-160)
   enzyme: ent-kaurenoate oxidase, encoded by KAO1 (AT1G05160.1), KAO2 (AT2G32440.1); evidence: experimental, PMID 11172076
6. gibberellin A12-aldehyde + NADPH + oxygen => gibberellin A12 + NADP+ + H2O (EC 1.14.13.79; RXN1F-161)
   enzyme: ent-kaurenoate oxidase, encoded by KAO1 (AT1G05160.1); evidence: experimental
   enzyme: ent-kaurenoate oxidase, encoded by KAO2 (AT2G32440.1); evidence: experimental, PMID 11172076

Genes (3): GA3, KAO2, CYP88A3
